MNXR202699: reaction in the MetaNetX namespace

Reaction: (9Z)-octadecenoyl-CoA + 1-decanoylglycerol = 1-decanoyl-3-(9Z-octadecenoyl)-glycerol + CoA
Mass and charge balanced.

The same reaction in each source database:
- Rhea 77615: 1-decanoylglycerol + (9Z)-octadecenoyl-CoA = 1-decanoyl-3-(9Z-octadecenoyl)-glycerol + CoA
